PAX3
Organism: Homo sapiens
Identifier: P23760
Protein name: Paired box protein Pax-3

Regulation collected from pathway and interaction resources:
- GSK3B (Glycogen synthase kinase-3 beta) activates PAX3 [REACH, RLIMS-P, SIGNOR, Sparser, iPTMnet; PMID 21440083, 22679108, 23058914, 24903325, 25821947, 27588498]
- CSNK2A1 (Casein kinase II subunit alpha) acts on PAX3 [PhosphoSite, iPTMnet; PMID 18708529, 19904978, 25821947]
- BRAF (Serine/threonine-protein kinase B-raf) activates PAX3 [REACH, SIGNOR, Sparser; PMID 27906130]
- CDK4 (Cyclin-dependent kinase 4) activates PAX3 [SIGNOR, Sparser; PMID 23469153]
- DACH2 (Dachshund homolog 2) activates PAX3 [SPIKE; PMID 14695375]
- RAD23B (Lysine-specific demethylase RAD23B) inhibits PAX3 [SIGNOR; PMID 17662948]
- WWTR1 (WW domain-containing transcription regulator protein 1) activates PAX3 [HPRD, SIGNOR, Wang; PMID 16300735]
- Signalling regulators without a cited paper, each activates PAX3: FOXO1 [Wang]
- Signalling regulators without a cited paper, each inhibits PAX3: SMAD1 [Wang]
- POU3F2 (POU domain, class 3, transcription factor 2) induces transcription of PAX3 [ExTRI, GEREDB, TRRUST, DoRothEA confidence D; PMID 15465489, 16179863, 22290434]
- NKX3-2 (Homeobox protein Nkx-3.2) represses transcription of PAX3 [ExTRI, GEREDB, NTNU.Curated; PMID 18796301, 22768305]
- CREB1 (Cyclic AMP-responsive element-binding protein 1) induces transcription of PAX3 [SIGNOR; PMID 21902831]
- E2F4 (Transcription factor E2F4) regulates transcription of PAX3 [HTRIdb; PMID 17531812]
- GLI2 (Transcription activator GLI2) induces transcription of PAX3 [GEREDB, TFactS; PMID 15039437]
- MAX (Protein max) induces transcription of PAX3 [ExTRI, GEREDB, NTNU.Curated; PMID 12095979]
- MYC (Myc proto-oncogene protein) induces transcription of PAX3 [ExTRI, GEREDB, NTNU.Curated; PMID 12095979]
- MYCN (N-myc proto-oncogene protein) induces transcription of PAX3 [ExTRI, NTNU.Curated; PMID 12095979]
- PBX1 (Pre-B-cell leukemia transcription factor 1) induces transcription of PAX3 [Pavlidis2021; PMID 18849531]
- SOX9 (Transcription factor SOX-9) represses transcription of PAX3 [ExTRI, NTNU.Curated; PMID 22768305]
- STAT3 (Signal transducer and activator of transcription 3) represses transcription of PAX3 [TRRUST, DoRothEA confidence D; PMID 19074888]
- TEAD1 (Transcriptional enhancer factor TEF-1) induces transcription of PAX3 [TRRUST, DoRothEA confidence D; PMID 21687713]
- hsa-miR-206 targets the mRNA of PAX3 [miRTarBase, ncRDeathDB; PMID 20956382, 22385659, 25653235]
- hsa-miR-1-3p targets the mRNA of PAX3 [miRTarBase, ncRDeathDB; PMID 20956382]
- hsa-miR-1-5p targets the mRNA of PAX3 [ncRDeathDB; PMID 20956382]
- hsa-miR-27a targets the mRNA of PAX3 [miRTarBase; PMID 19666532]
- hsa-miR-27b targets the mRNA of PAX3 [miRTarBase; PMID 19666532]
- hsa-miR-486 targets the mRNA of PAX3 [miRTarBase; PMID 31578374]
- hsa-miR-489-3p targets the mRNA of PAX3 [miRTarBase; PMID 27859625]
- Phosphorylation at Ser197 by GSK3B [REACH, SIGNOR; PMID 22679108]
- Phosphorylation at Ser201 by GSK3B [REACH, RLIMS-P, SIGNOR, Sparser; PMID 21440083, 22679108, 23058914, 24903325, 25821947, 27588498]
- Phosphorylation at Ser205 by GSK3B [REACH, SIGNOR, Sparser; PMID 21440083, 22679108, 25821947]; BRAF [REACH, SIGNOR, Sparser; PMID 27906130]; CSNK2A1 [PhosphoSite]
- Phosphorylation at Ser430 by CDK4 [SIGNOR, Sparser; PMID 23469153]
- Binding partners, no direction known: ABL1 [DOMINO, SPIKE; PMID 17474147]; FYN [DOMINO, SPIKE; PMID 17474147]; GRB2 [DOMINO, SPIKE; PMID 17474147]; IPO13 [HINT, HuRI; PMID 15143176]; NCK1 [DOMINO, SPIKE; PMID 17474147]; POU3F2 [Lit-BM-17, SPIKE; PMID 11029584]; SOX10 [HINT, HPRD, Lit-BM-17; PMID 11029584, 12668617, 10942418]; SRC [DOMINO, SPIKE; PMID 17474147]; TRIM28 [BioGRID, SPIKE; PMID 16945326, 20032463]

Intercellular roles and location: intracellular
SIGNOR pathways: Rhabdomyosarcoma